A drug

Properties:
  Formula: C18H19F3N2S
  Exact mass: 352.1221
  Mol weight: 352.42

Efficacy:
  Antipsychotic, Dopamine D2 receptor antagonist

Targets:
  DRD2

Pathways of the targets:
  Neuroactive ligand-receptor interaction (hsa04080)
  Dopaminergic synapse (hsa04728)

Class:
  Neuropsychiatric agent
  DG01478  Dopamine antagonist
  DG01474  Dopamine D2-receptor antagonist
  DG03200  Antipsychotic agent
  DG01905  Phenothiazine antipsychotics

This drug is Triflupromazine (USP/INN).
KEGG drug D00390
Also called: Vesprin (TN)

Classification:
  Anatomical Therapeutic Chemical (ATC) classification > N NERVOUS SYSTEM > N05 PSYCHOLEPTICS > N05A ANTIPSYCHOTICS > N05AA Phenothiazines with aliphatic side-chain > N05AA05 Triflupromazine
  Drug groups > Neuropsychiatric agent > DG01478  Dopamine antagonist > DG01474  Dopamine D2-receptor antagonist > DG00871  Triflupromazine
  Drug groups > Neuropsychiatric agent > DG03200  Antipsychotic agent > DG01905  Phenothiazine antipsychotics > DG00871  Triflupromazine
  Target-based classification of drugs > G Protein-coupled receptors > Rhodopsin family > Dopamine > DRD2

Comment:
  Phenothiazine derivative
  ATC code: N05AA05
  Chemical structure group: DG00871

Cross-references:
  CAS: 146-54-3
  PubChem: 7847456
  ChEBI: 9711
  LigandBox: D00390
  J-GLOBAL: J2.957B
